OptFlux repository model iAC560: genome-scale metabolic model of Leishmania major strain Friedlin

The model has 1112 reactions, 1165 metabolites and 560 genes. Metabolites by compartment: cytosol 533, mitochondria 260, extracellular_space 132, glycosome 105, endoplasmic_Reticulum 78, nucleus 44, acidocalcisome 8, flagellum 5.

Subsystems (reactions, genes):
- *Transport, Mitochondrial: 133, 3
- *Purine Metabolism: 71, 47
- *Transport, Peroxisomal: 70, 0
- Exchange and demand reactions: 64, 0
- *Transport, Extracellular: 63, 23
- *Fatty Acid Biosynthesis: 51, 4
- *Glycerophospholipid metabolism: 49, 33
- *Pyrimidine Metabolism: 43, 16
- *Steroid Biosynthesis: 41, 19
- *Transport, Endoplasmic Reticular: 39, 0
- *Fatty Acid Degradation: 35, 17
- *Transport, Nuclear: 33, 0
- *Glycolysis/Gluconeogenesis: 24, 38
- *Fatty Acid Synthesis: 22, 22
- *Methionine Metabolism: 21, 20
- *Valine, leucine, and isoleucine degradation: 19, 15
- *Arginine and Proline Metabolism: 18, 6
- *Glutamate Metabolism: 18, 13
- *Sphingolipid Metabolism: 17, 13
- *Other: 16, 12
- *Citrate Cycle (TCA): 15, 25
- *Pentose Phosphate Pathway: 15, 10
- *Galactose metabolism: 13, 12
- *Oxidative phosphorylation: 13, 55
- *Inositol Phosphate metabolism: 11, 13
- *Tryptophan Metabolism: 11, 9
- *Pyruvate metabolism: 10, 9
- *Folate biosynthesis: 10, 8
- *Glycine, serine and threonine metabolism: 10, 9
- *Caprolactam Degradation: 9, 12
- *Limonene and Pinene Degradation: 8, 10
- *Benzoate Degradation: 8, 8
- *One carbon pool by folate: 8, 6
- *Cysteine Metabolism: 7, 4
- *Alanine and Aspartate Metabolism: 7, 8
- *Fructose and mannose metabolism: 7, 9
- *Stilbene, Coumarine, and Lignin Metabolism: 6, 3
- *Aminosugars metabolism: 6, 6
- *Propanoate Metabolism: 6, 6
- *Tyrosine Metabolism: 6, 9
- *Urea Cycle: 5, 11
- *Porphyrin and Chlorophyll Metabolism: 5, 5
- *Pantothenate and CoA biosynthesis: 5, 3
- *Nicotinate and Nicotinamide Metabolism: 5, 14
- *Vitamin B6 Metabolism: 4, 2
- *Glutathione Metabolism: 4, 5
- *Ubiquinone Biosynthesis: 4, 3
- *Glyoxylate and dicarboxylate metabolism: 4, 3
- *Phenylalanine, Tyrosine, Tryptophan biosynthesis: 4, 4
- *Glycerolipid Metabolism: 3, 4
- *Histidine Metabolism: 3, 4
- *Phenylalanine Metabolism: 3, 5
- *Butanoate metabolism: 3, 5
- *Valine, leucine, and isoleucine biosynthesis: 3, 4
- *Pentose and Glucuronate Interconversions: 3, 2
- *Ether Lipid Metabolism: 2, 2
- *Lysine degradation: 2, 3
- *Terpenoid biosynthesis: 2, 1
- *Streptomycin Biosynthesis: 2, 2
- *Amino Acid Degradation: 2, 0
- *Gamma-Hexachlorocyclohexane Degradation: 2, 2
- *Alkaloid Biosynthesis II: 2, 2
- *Ascorbate and aldarate metabolism: 1, 1
- Reactions with no subsystem: 1, 0
- *Biotin Metabolism: 1, 1
- *Other amino acid metabolism: 1, 2
- *Lysine Biosynthesis: 1, 2
- *Nitrogen metabolism: 1, 1
- *Alkaloid Biosynthesis I: 1, 2

Biomass reaction L.major Biomass Final: 0.0013 1 2 Diacylglycerol L major + 0.4281 L Alanine + 0.0628 AMP + 0.2557 L Arginine + 0.0932 L Asparagine + 0.1728 L Aspartate + 32.26 ATP + 0.0021 Cardiolipin L major + 0.1006 CMP + 0.0672 L Cysteine + 0.0099 dAMP + 0.0147 dCMP + 0.0147 dGMP + 0.0099 dTMP + 0.0565 Ergosterol + 0.1458 L Glutamine + 0.2134 L Glutamate + 0.2297 Glycine + 0.1023 GMP + 32.26 H2O + 0.096 L Histidine + 0.106 L Isoleucine + 0.3271 L Leucine + 0.1184 L Lysine + 0.0015 monoacylglycerol L major + 0.0034 Mannan + 0.0804 L Methionine + 0.062 Phosphatidylcholine L major + 0.0268 phosphatidylethanolamine + 0.1049 L Phenylalanine + 0.2059 L Proline + 0.0092 phosphatidyl 1D myo inositol L major + 0.0333 Putrescine + 0.3193 L Serine + 0.0067 Spermidine + 0.2134 L Threonine + 0.0256 Triglyceride L major + 0.0384 L Tryptophan + 0.0853 L Tyrosine + 0.0593 UMP + 0.255 L Valine + 0.0123 Zymosterol => 32.26 ADP + 32.26 H + 32.26 Phosphate